Signaling by Non-Receptor Tyrosine Kinases

Organism: Homo sapiens
Source: Reactome R-HSA-9006927

In addition to receptor tyrosine kinases, the human genome encodes at least 32 non-receptor tyrosine kinases (non-RTKs). These cytosolic tyrosine kinases lack a transmembrane domain but are recruited into signal transduction cascades through interaction with other plasma-bound receptors, which may or may not themselves have intrinsic catalytic activity. In this way, non-RTKs essentially function as an (additional) enzymatic subunit of the signaling complex and contribute to many of the same downstream signaling pathways. The non-RTKs can be grouped into 9 families (ABL, SYK, JAK, TEC, FAK, ACK, SRC, BRK/PTK6 and CSK) based on their domain structure (reviewed in Neet and Hunter, 1996).
References, PMID: 9140060

Parent pathway: Signaling Pathways
Child pathways:
- Signaling by PTK6

Members (sub-pathways included) (55): AKT1, ARAP1, ARHGAP35, BCAR1, BTC, CBL, CCND1, CCNE1, CDK2, CDK4, CDKN1B, CRK, DOCK1, DOK1, EGF, EGFR, ELMO1, ELMO2, EPAS1, ERBB2, ERBB3, ERBB4, EREG, GPNMB, HBEGF, HIF1A, HRAS, KHDRBS1, KHDRBS2, KHDRBS3, KRAS, LINC01139, LRRK2, NR3C1, NRAS, NRG1, NRG2, NRG3, NRG4, PELP1, PTK6, PTPN1, PXN, RAC1, RASA1, RHOA, RPS27A, SFPQ, SOCS3, SRMS, STAP2, STAT3, UBA52, UBB, UBC